2'-5' oligoadenylate synthase
EC 2.7.7.84
Class: Transferases > Transferring phosphorus-containing groups > Nucleotidyltransferases
Systematic name: ATP:ATP adenylyltransferase (2'-5' linkages-forming)
Also called: OAS

## Reaction
  3 ATP = pppA2'p5'A2'p5'A + 2 diphosphate

## Reactions in KEGG
  n ATP <=> 2-5A + (n-1) Diphosphate (R10910)
  3 ATP <=> pppA2'p5'A2'p5'A + 2 Diphosphate (R10909)

## Substrates
  ATP

## Products
  pppA2'p5'A2'p5'A; diphosphate

## Comment
  The enzyme is activated by binding to double-stranded RNA. The resulting product binds to and activates RNase L, which subsequently degrades the RNA. Oligoadenylates of chain lengths 2, 4 and 5 are also produced. The dimer does not have any known biological activity [2].

## Orthologs
  2'-5'-oligoadenylate synthetase (OAS, K14216): human OAS1, OAS2, OAS3

## History
  EC 2.7.7.84 created 2013

## References
  Kerr IM and Brown RE. pppA2'p5'A2'p5'A: an inhibitor of protein synthesis synthesized with an enzyme fraction from interferon-treated cells. Proc Natl Acad Sci U S A 75:256-60 (1978) PMID:272640
  Martin EM et al. Enzymic synthesis, characterisation and nuclear-magnetic-resonance spectra of pppA2'p5'A2'p5'A and related oligonucleotides: comparison with chemically synthesised material. Eur J Biochem 95:295-307 (1979) PMID:456356
  Hartmann R et al. Crystal structure of the 2'-specific and double-stranded RNA-activated interferon-induced antiviral protein 2'-5'-oligoadenylate synthetase. Mol Cell 12:1173-85 (2003) PMID:14636576
  Hovanessian AG and Justesen J. The human 2'-5'oligoadenylate synthetase family: unique interferon-inducible enzymes catalyzing 2'-5' instead of 3'-5' phosphodiester bond formation. Biochimie 89:779-88 (2007) PMID:17408844
